A biochemical reaction

[Equation]
Zeaxanthin + Oxygen <=> (3R)-11-cis-3-Hydroxyretinal + (3R)-all-trans-3-Hydroxyretinal

[Compounds]
- Oxygen (C00007, O2)
- Zeaxanthin (C06098, C40H56O2)
- (3R)-11-cis-3-Hydroxyretinal (C18195, C20H28O2)
- (3R)-all-trans-3-Hydroxyretinal (C18196, C20H28O2)

[Substrate-product pairs]
- Zeaxanthin / (3R)-all-trans-3-Hydroxyretinal (RC00912)
- Zeaxanthin / (3R)-11-cis-3-Hydroxyretinal (RC03076)

This reaction is zeaxanthin:oxygen 15,15'-oxidoreductase (bond-cleaving, cis-isomerizing).
KEGG reaction R10192

[Enzymes]
- 1.14.13.165 Transferred to (EC 1.13.11.65)

[Cross-references]
- RHEA: 33934
